Reaction: H2O + Allantoate <-> Urea + (-)-Ureidoglycolate (SABIO-RK)

Burkholderia cepacia: allantoicase (EC 3.5.3.4), alc (Q39F96). Source: Catalysis, stereochemistry, and inhibition of ureidoglycolate lyase (PMID 14506266).
  - Allantoate + H2O => (-)-Ureidoglycolate + Urea; rate law Michaelis-Menten; pH 7, 30 °C; Vmax 16.67 ± 0.3333 mol s^-1 g^-1, Vmax/Km(Allantoate) 0.003333 l g^-1 s^-1, Km(Allantoate) 0.005 ± 0.0004 M
  - Allantoate + H2O => Urea + (-)-Ureidoglycolate; inhibited by Acetopyruvate; rate law Competitive inhibition; pH 7, 30 °C; Ki(Acetopyruvate) 1.6e-05 ± 1e-06 M
  - H2O + Allantoate => Urea + (-)-Ureidoglycolate; inhibited by Benzoylpyruvate; rate law Competitive inhibition; pH 7, 30 °C; Ki(Benzoylpyruvate) 0.00062 ± 2e-05 M
  - Allantoate + H2O => (-)-Ureidoglycolate + Urea; inhibited by N-Ac-Phe-pyruvate; rate law Competitive inhibition; pH 7, 30 °C; Ki(N-Ac-Phe-pyruvate) 0.0025 ± 0.0002 M
  - H2O + Allantoate => (-)-Ureidoglycolate + Urea; inhibited by Maleamate; rate law Competitive inhibition; pH 7, 30 °C; Ki(Maleamate) 0.0089 ± 0.0005 M
Chlamydomonas reinhardtii: allantoicase (EC 3.5.3.4), EZY3 (P82678). Source: Allantoate Amidinohydrolase (Allantoicase) from Chlamydomonas reinhardtii: Its Purification and Catalytic and Molecular Characterization (PMID 10860551).
  - H2O + Allantoate => Urea + (-)-Ureidoglycolate; rate law Hyperbolic; pH 7.8, 30 °C; concentration(Allantoate) 0 to 0.02 M, Km(Allantoate) 0.002 M, Vmax 0.00375 mol s^-1 g^-1, kcat 750 s^-1
  - Allantoate + H2O => Urea + (-)-Ureidoglycolate; inhibited by NH4+; rate law Competitive inhibition; pH 7.8, 30 °C; Ki(NH4+) 0.018 M
  - H2O + Allantoate => (-)-Ureidoglycolate + Urea
  - H2O + Allantoate => (-)-Ureidoglycolate + Urea; inhibited by Glyoxylate; rate law Noncompetitive inhibition; pH 7.8, 30 °C; Ki(Glyoxylate) 0.001 M
Xenopus laevis: allantoicase (EC 3.5.3.4), allc (Q9W6S5). Source: Xenopus allantoicase: molecular cloning, enzymatic activity and developmental expression (PMID 10864446).
  - Allantoate + H2O => Urea + (-)-Ureidoglycolate; tissue kidney; pH 8.3, 30 °C; Vmax 0.0001157 mol s^-1 g^-1, concentration(Allantoate) 0.005 M, Km(Allantoate) 0.00844 M